cd36 (ZFIN:ZDB-GENE-040718-55)
GO-CAM causal activity model. Organism: Danio rerio.

Annotated activities:
- cd36 acts causally upstream of or within sensory perception of chemical stimulus [mutant phenotype: PMID 28939428]
- cd36 acts causally upstream of or within defense response to bacterium [direct assay: PMID 26915754]
- cd36 acts causally upstream of or within immune response [mutant phenotype: PMID 25306962]
- cd36 acts causally upstream of or within response to vitamin B3 [direct assay: PMID 18752667]
- cd36 acts causally upstream of or within response to prostaglandin [direct assay: PMID 18752667]
Other statements:
- cd36 (located in plasma membrane) [direct assay: PMID 28939428]